# Low-affinity gluconate transporter (gntU, Z4804, UniProt P0AC97); also called Gluconate permease, Gnt-I system

Organism: Escherichia coli K-12 MG1655
Location: Cell inner membrane; Multi-pass membrane protein
General function: Involved in gluconate transmembrane transporter activity
Specific function: Part of the gluconate utilization system Gnt-I; low- affinity intake of gluconate

## Gene Ontology
Component: cell part; membrane
Function: carboxylic acid transmembrane transporter activity; gluconate transmembrane transporter activity; monocarboxylic acid transmembrane transporter activity; organic acid transmembrane transporter activity; substrate-specific transmembrane transporter activity; transmembrane transporter activity; transporter activity
Process: carboxylic acid transport; establishment of localization; gluconate transport; monocarboxylic acid transport; organic acid transport; transport

## References
PMID 11258796, PMID 11206551